fludrocortisone acetate
Danio rerio, Comparative Toxicogenomics Database, MeSH C034635

Fludrocortisone acetate results in increased expression of mRNA:
- adrb2a, egfra, hpse, nr3c2 (PMID 23306105)

Effects on cell and tissue processes:
- fludrocortisone acetate results in decreased pronephric glomerulus morphogenesis, in Embryo, Nonmammalian, Kidney Glomerulus (PMID 38964340)
- fludrocortisone acetate results in decreased pronephros development, in Embryo, Nonmammalian, Pronephros (PMID 38964340)
